PTGS2, prostaglandin-endoperoxide synthase 2 (prostaglandin G/H synthase and cyclooxygenase) (Homo sapiens)

Lipid-related gene in the LIPID MAPS Proteome Database (LMP000761). Gene ID 5743. UniProt P35354.

Synonyms: COX-2; COX2; GRIPGHS; PGG/HS; PGHS-2; PHS-2; hCox-2
Map Location: 1q25.2-q25.3
EC Number: 1.14.99.1
Summary: Prostaglandin-endoperoxide synthase (PTGS), also known as cyclooxygenase, is the key enzyme in prostaglandin biosynthesis, and acts both as a dioxygenase and as a peroxidase. There are two isozymes of PTGS: a constitutive PTGS1 and an inducible PTGS2, which differ in their regulation of expression and tissue distribution. This gene encodes the inducible isozyme. It is regulated by specific stimulatory events, suggesting that it is responsible for the prostanoid biosynthesis involved in inflammation and mitogenesis. [provided by RefSeq, Feb 2009]
Biophysicochemical Properties: Kinetic parameters: KM=16.2 uM for arachidonate (in absence of sodium nitroprusside NO donor) ; KM=17.0 uM for arachidonate (in presence of sodium nitroprusside NO donor) ; Vmax=81.3 nmol/min/mg enzyme (in absence of sodium nitroprusside NO donor) ; Vmax=132 nmol/min/mg enzyme (in absence of sodium nitroprusside NO donor) ;
Catalytic Activity: Arachidonate + AH(2) + 2 O(2) = prostaglandin H(2) + A + H(2)O
Cofactor: Name=heme b; Xref=ChEBI:CHEBI:60344; Evidence= ; Note=Binds 1 heme b (iron(II)-protoporphyrin IX) group per subunit. ;
Function: Converts arachidonate to prostaglandin H2 (PGH2), a committed step in prostanoid synthesis. Constitutively expressed in some tissues in physiological conditions, such as the endothelium, kidney and brain, and in pathological conditions, such as in cancer. PTGS2 is responsible for production of inflammatory prostaglandins. Up-regulation of PTGS2 is also associated with increased cell adhesion, phenotypic changes, resistance to apoptosis and tumor angiogenesis. In cancer cells, PTGS2 is a key step in the production of prostaglandin E2 (PGE2), which plays important roles in modulating motility, proliferation and resistance to apoptosis
Induction: By cytokines and mitogens.
Pathway: Lipid metabolism; prostaglandin biosynthesis.
Ptm: S-nitrosylation by NOS2 (iNOS) activates enzyme activity. S- nitrosylation may take place on different Cys residues in addition to Cys-526
Similarity: Belongs to the prostaglandin G/H synthase family
Similarity: Contains 1 EGF-like domain. {ECO:0000255 PROSITE- ProRule:PRU00076}.
Subcellular Location: Microsome membrane; Peripheral membrane protein. Endoplasmic reticulum membrane; Peripheral membrane protein.
Subunit: Homodimer
KEGG pathways: MicroRNAs in cancer; Ovarian steroidogenesis; Oxytocin signaling pathway; TNF signaling pathway
GO function: arachidonate 15-lipoxygenase activity (TAS); enzyme binding (IPI); heme binding (ISS); lipid binding (IEA); metal ion binding (IEA); peroxidase activity (NAS); prostaglandin-endoperoxide synthase activity (IDA)
GO process: anagen (IEA); angiogenesis (IEA); arachidonic acid metabolic process (TAS); bone mineralization (IEA); brown fat cell differentiation (IEA); cellular component movement (TAS); cellular response to ATP (IEA); cellular response to UV (IEA); cellular response to hypoxia (IEP); cellular response to mechanical stimulus (IEA); cyclooxygenase pathway (IDA); decidualization (IEA); embryo implantation (IEA); inflammatory response (IEA); learning (IEA); lipoxygenase pathway (TAS); maintenance of blood-brain barrier (IEA); memory (IEA); negative regulation of calcium ion transport (IEA); negative regulation of cell cycle (IEA); negative regulation of cell proliferation (IEA); negative regulation of smooth muscle contraction (IEA); negative regulation of synaptic transmission, dopaminergic (IEA); ovulation (IEA); positive regulation of NF-kappaB import into nucleus (IEA); positive regulation of apoptotic process (IEA); positive regulation of brown fat cell differentiation (ISS); positive regulation of cell migration involved in sprouting angiogenesis (ISS); positive regulation of fever generation (ISS); positive regulation of fibroblast growth factor production (ISS); positive regulation of nitric oxide biosynthetic process (ISS); positive regulation of platelet-derived growth factor production (ISS); positive regulation of prostaglandin biosynthetic process (NAS); positive regulation of smooth muscle cell proliferation (IEA); positive regulation of smooth muscle contraction (IEA); positive regulation of synaptic plasticity (IEA); positive regulation of synaptic transmission, glutamatergic (IEA); positive regulation of transforming growth factor beta production (ISS); positive regulation of vasoconstriction (IEA); positive regulation vascular endothelial growth factor production (ISS); prostaglandin biosynthetic process (ISS); prostaglandin metabolic process (TAS); regulation of blood pressure (ISS); regulation of inflammatory response (NAS); response to drug (IEA); response to estradiol (IEA); response to fatty acid (IEA); response to fructose (IEA); response to glucocorticoid (IEA); response to lipopolysaccharide (IEA); response to lithium ion (IEA); response to manganese ion (IEA); response to oxidative stress (IEA); response to tumor necrosis factor (IEA); response to vitamin D (IEA); sensory perception of pain (IEA); small molecule metabolic process (TAS)
GO component: cytoplasm (IDA); endoplasmic reticulum membrane (TAS); neuron projection (IDA); nucleus (ISS); protein complex (IEA)
Domains: Epidermal growth factor-like domain; Haem peroxidase, animal; Haem_peroxidase; Prostaglandin G/H synthase 2